mollicellin Z biosynthetic gene cluster (FunBGCs FBGC00670)

Organism: Ovatospora sp. SCSIO SY280D
Core enzymes: NR-PKS, PT (DMATS)

Genes, in cluster order
- mollA (WNZ75136.1): transcription factor MollA
- mollB (WNZ75137.1): FAD-linked oxidoreductase MollB
- mollC (WNZ75138.1): decarboxylase MollC
- mollD (WNZ75139.1): cytochrome P450 monooxygenase MollD
- mollE (WNZ75135.1): polyketide synthase MollE
- mollF (WNZ75140.1): DMATS-type prenyltransferase MollF

References: PMID 37566707, doi:10.1021/acs.jnatprod.3c00609